MAX (MYC associated transcriptional regulator X)
Homo sapiens, OmniPath curated transcription factor targets

Targets, with the resources that list them (900):
- AATF: ENCODE-proximal
- ABCA3: ENCODE-proximal
- ABCB4: ENCODE-distal
- ABCF1: ENCODE-proximal
- ABCG1: ENCODE-distal
- ACAD9 (acyl-CoA dehydrogenase family member 9): ENCODE-proximal
- ACAP1: ENCODE-distal
- ACTC1: ENCODE-distal
- ADAM19 (ADAM metallopeptidase domain 19): ENCODE-distal
- ADAMTS16: ENCODE-distal
- ADGRE1 (adhesion G protein-coupled receptor E1): ENCODE-distal
- ADGRG5: ENCODE-distal
- ADH6: ENCODE-distal
- ADIRF: ENCODE-distal
- ADM: ENCODE-distal
- ADORA1: ENCODE-distal
- AFMID: ENCODE-distal
- AFP: ENCODE-distal
- AGFG2: ENCODE-distal
- AGT: ENCODE-distal
- AIMP2: ENCODE-proximal
- AIP: ENCODE-proximal
- AK2: ENCODE-proximal
- AKR1A1: ENCODE-proximal
- AKR1C1: ENCODE-distal
- AKR1C3: ENCODE-distal
- AKT1S1: ENCODE-proximal
- ALB: ENCODE-distal
- ALDH1A1: ENCODE-distal
- ALDOC: ENCODE-distal
- ALG2: ENCODE-proximal
- ALG3: ENCODE-proximal
- ALOX15B (arachidonate 15-lipoxygenase type B): ENCODE-distal
- AMDHD2: ENCODE-proximal
- AMN: ENCODE-distal
- AMPD3: DoRothEA, ENCODE-distal, ReMap
- ANAPC7 (anaphase promoting complex subunit 7): ENCODE-proximal
- ANG: ENCODE-distal
- ANK1: DoRothEA, ENCODE-distal, ReMap
- ANKRD12 (ankyrin repeat domain 12): ENCODE-proximal
- ANKRD30BL: ENCODE-proximal
- ANO3: ENCODE-distal
- ANOS1: ENCODE-distal
- ANP32B: ENCODE-proximal
- AOC3: ENCODE-distal
- AP1G2: ENCODE-distal
- AP1S1: ENCODE-proximal
- AP2M1: ENCODE-distal
- AP4M1: ENCODE-proximal
- AP5Z1: ENCODE-proximal
- APBB3: ENCODE-proximal
- APEX1: ENCODE-proximal
- APOBR: ENCODE-distal
- APOC1: ENCODE-distal
- APOC2: ENCODE-distal
- APOE: ENCODE-distal
- APOH: ENCODE-distal
- APRT: ENCODE-proximal
- ARHGAP24: ENCODE-distal
- ARMH3: ENCODE-distal
- ARSK (arylsulfatase family member K): ENCODE-proximal
- ASGR1: ENCODE-distal
- ASGR2 (asialoglycoprotein receptor 2): ENCODE-distal
- ASPSCR1 (ASPSCR1 tether for SLC2A4, UBX domain containing): ENCODE-distal
- ATL3: ENCODE-proximal
- ATP13A4: ENCODE-distal
- ATP6V0B: ENCODE-proximal
- ATP6V0D1: ENCODE-proximal
- ATP8B1: ENCODE-distal
- ATXN3: ENCODE-proximal
- BAG6: ENCODE-proximal
- BATF: ENCODE-distal
- BAX: ENCODE-proximal
- BCAS3: ENCODE-proximal
- BCKDHA: ENCODE-proximal
- BCL2: ENCODE-distal
- BCR: DoRothEA, ENCODE-proximal, ReMap
- BIN1: DoRothEA, ENCODE-distal, ReMap
- BLOC1S3: ENCODE-proximal
- BMI1: KEGG-MEDICUS
- BMP4: ENCODE-proximal
- BOLA1: ENCODE-proximal
- BPIFB2: ENCODE-distal
- BRCA1: ENCODE-distal
- BRD7: CollecTRI, DoRothEA, ExTRI, TRRUST; PMID 19111069
- BST2: ENCODE-distal
- BUB3: ENCODE-proximal
- C16orf54: ENCODE-distal
- C19orf47: ENCODE-proximal
- C1R: ENCODE-distal
- C1S: ENCODE-distal
- C2CD4B: ENCODE-distal
- C3: ENCODE-distal
- C6orf52: ENCODE-proximal
- C9orf43: ENCODE-proximal
- CA5A: ENCODE-distal
- CACNA2D4: ENCODE-distal
- CACNG1: ENCODE-distal
- CACUL1: ENCODE-proximal
- CALCB: ENCODE-distal
- CAMKMT: ENCODE-proximal
- CAPG: ENCODE-distal
- CARD6: ENCODE-distal
- CASP14: ENCODE-distal
- CATSPERD: ENCODE-proximal
- CBX5: ENCODE-proximal
- CC2D1B: ENCODE-proximal
- CCDC116: ENCODE-proximal
- CCDC183: ENCODE-distal
- CCDC190: ENCODE-distal
- CCDC191: ENCODE-proximal
- CCDC47: ENCODE-proximal
- CCDC86: ENCODE-proximal
- CCL14: ENCODE-distal
- CCL22: ENCODE-distal
- CCND1 (cyclin D1): CollecTRI, DoRothEA, ENCODE-distal, ExTRI, KEGG, NTNU.Curated, ReMap; PMID 8196642
- CCNJ: ENCODE-proximal
- CCNT1: ENCODE-proximal
- CCR7: ENCODE-distal
- CD164 (CD164 molecule): ENCODE-proximal
- CD19: ENCODE-distal
- CD248: ENCODE-distal
- CD37 (CD37 molecule): ENCODE-distal
- CD4: ENCODE-distal
- CD7: ENCODE-distal
- CD70: ENCODE-distal
- CD79A: ENCODE-distal
- CD79B: ENCODE-distal
- CD82: ENCODE-distal
- CDH11: ENCODE-distal
- CDH15: ENCODE-distal
- CDIP1 (cell death inducing p53 target 1): ENCODE-proximal
- CDK15: ENCODE-distal
- CDK4: ENCODE-proximal
- CEACAM1: ENCODE-distal
- CEACAM21: ENCODE-distal
- CEACAM5 (CEA cell adhesion molecule 5): ENCODE-distal
- CEMIP: ENCODE-distal
- CENPF: ENCODE-proximal
- CENPM: ENCODE-proximal
- CENPP: ENCODE-proximal
- CFAP144: ENCODE-proximal
- CFAP57: ENCODE-proximal
- CHI3L1: CollecTRI, ENCODE-distal, GEREDB; PMID 17160890
- CHP1: ENCODE-proximal
- CIART: ENCODE-proximal
- CIPC: ENCODE-proximal
- CKLF: ENCODE-proximal
- CKS1B: ENCODE-proximal
- CLCN6: ENCODE-proximal
- CLCN7: ENCODE-proximal
- CLDN5: ENCODE-distal
- CLEC17A: ENCODE-distal
- CLIP3: ENCODE-distal
- CLN3: ENCODE-proximal
- CMSS1: ENCODE-proximal
- CMTR2: ENCODE-proximal
- COL4A2: ENCODE-distal
- COL6A1: ENCODE-distal
- COL9A1: ENCODE-proximal
- COL9A3: ENCODE-distal
- COMMD8: ENCODE-proximal
- COPS7A: ENCODE-proximal
- COQ4: ENCODE-proximal
- COQ8A: ENCODE-proximal
- CORO1A: ENCODE-distal
- CORO1C: DoRothEA, ENCODE-distal, ReMap
- COXFA4: ENCODE-proximal
- CPN2: ENCODE-distal
- CPVL: ENCODE-distal
- CRCT1: ENCODE-distal
- CREBRF: ENCODE-proximal
- CRKL: ENCODE-proximal
- CRLF1: ENCODE-distal
- CSF1: ENCODE-distal
- CSTF3: ENCODE-proximal
- CTCFL: ENCODE-distal
- CTNNA1: DoRothEA, ENCODE-distal, ReMap
- CTSH: ENCODE-distal
- CTU2: ENCODE-proximal
- CUTA: ENCODE-proximal
- CXCL16: ENCODE-distal
- CXCR4: CollecTRI, ENCODE-distal, ExTRI, NTNU.Curated; PMID 11145693
- CYP1B1: ENCODE-distal
- CYSLTR1: ENCODE-distal
- CYTIP: ENCODE-distal
- DAB2 (DAB adaptor protein 2): ENCODE-distal
- DANCR: ENCODE-proximal
- DBP: ENCODE-proximal
- DCAF17: ENCODE-proximal
- DCN: ENCODE-distal
- DCPH1: ENCODE-proximal
- DDIT3: CollecTRI, DoRothEA, HTRI, HTRIdb; PMID 15021909
- DDR2: CollecTRI, ENCODE-distal, ExTRI; PMID 18664364
- DDX21: ENCODE-proximal
- DDX42: ENCODE-proximal
- DENND1C: ENCODE-distal
- DERL3: ENCODE-proximal
- DFFA: ENCODE-proximal
- DGCR8 (DGCR8 microprocessor complex subunit): ENCODE-proximal
- DHDDS: ENCODE-proximal
- DHRS2: ENCODE-distal
- DHX35: ENCODE-proximal
- DHX40: ENCODE-proximal
- DKK3: ENCODE-distal
- DLK1: ENCODE-distal
- DMPK: ENCODE-distal
- DNAAF10: ENCODE-proximal
- DNAAF19: ENCODE-proximal
- DNAH14: ENCODE-distal
- DNAJB9: ENCODE-proximal
- DNAJC11: ENCODE-proximal
- DNAJC16: ENCODE-proximal
- DNAJC30: ENCODE-distal
- DNAJC8: ENCODE-proximal
- DNLZ: ENCODE-proximal
- DNPH1: ENCODE-proximal
- DOCK10: ENCODE-distal
- DOK7: ENCODE-distal
- DPAGT1: ENCODE-proximal
- DPEP1 (dipeptidase 1): ENCODE-distal
- DRC9: ENCODE-proximal
- DSCR4: ENCODE-distal
- DSCR8: ENCODE-distal
- DUS3L: ENCODE-proximal
- DUSP10: ENCODE-distal
- DUSP9: ENCODE-distal
- DVL2: ENCODE-proximal
- DYM: ENCODE-proximal
- DYNC1H1: ENCODE-distal
- DYRK1B: ENCODE-proximal
- DZANK1: ENCODE-proximal
- EAF2: ENCODE-distal
- EBI3: ENCODE-distal
- EBNA1BP2: ENCODE-proximal
- ECD: ENCODE-distal
- ECE1: DoRothEA, ENCODE-distal, ReMap
- ECE2: ENCODE-proximal
- EDN1: ENCODE-distal
- EFTUD2: ENCODE-proximal
- EIF2B3: ENCODE-proximal
- EIF3B: ENCODE-proximal
- EIF3K (eukaryotic translation initiation factor 3 subunit K): ENCODE-proximal
- EIF4A1: ENCODE-proximal
- EIF4E: ENCODE-proximal
- EIF4EBP3: ENCODE-proximal
- EIF4H: ENCODE-proximal
- EIF5A2: ENCODE-proximal
- ELOVL2: ENCODE-distal
- ELOVL3: ENCODE-proximal
- EMC1: ENCODE-proximal
- EML4: ENCODE-distal
- ENKUR: ENCODE-proximal
- ENO1: ENCODE-proximal
- ENOPH1: ENCODE-proximal
- ENPP2: ENCODE-distal
- EPB41L2: ENCODE-distal
- EPCIP-AS1: ENCODE-proximal
- EPO: ENCODE-distal
- EPS8L2: ENCODE-distal
- ERBB3: ENCODE-distal
- ERCC6: ENCODE-proximal
- ERP29: ENCODE-proximal
- ETFB: ENCODE-distal
- ETV4: ENCODE-distal
- EXD1: ENCODE-proximal
- EXOSC5: ENCODE-proximal
- FABP1 (fatty acid binding protein 1): ENCODE-distal
- FABP3: ENCODE-distal
- FADS3: ENCODE-distal
- FAF1: ENCODE-proximal
- FAM111A: ENCODE-proximal
- FAM174C: ENCODE-proximal
- FAM216A: ENCODE-proximal
- FAM76A: ENCODE-proximal
- FAM78A: ENCODE-proximal
- FARSB: ENCODE-proximal
- FASLG: CollecTRI, DoRothEA, ExTRI, TRRUST; PMID 10734130, 11050389, 15302589
- FAXDC2: ENCODE-distal
- FCER2: ENCODE-distal
- FCRL2: ENCODE-distal
- FCRL5: ENCODE-distal
- FGF21: ENCODE-distal
- FGFR3: ENCODE-distal
- FGL1 (fibrinogen like 1): ENCODE-distal
- FJX1: ENCODE-proximal
- FLAD1: ENCODE-proximal
- FLG: ENCODE-distal
- FN1: ENCODE-distal
- FNBP1: ENCODE-distal
- FNIP1: ENCODE-proximal
- FOXA2: ENCODE-distal
- FOXF1: ENCODE-distal
- FTCD: ENCODE-distal
- FUT3: ENCODE-distal
- FUT5: ENCODE-distal
- FUT6: ENCODE-distal
- FXYD1: ENCODE-distal
- FXYD3: ENCODE-distal
- FYB1: ENCODE-distal
- G6PC1: ENCODE-distal
- G6PC3: ENCODE-proximal
- GABPB1: ENCODE-proximal
- GADD45A: CollecTRI, DoRothEA, HTRI, HTRIdb; PMID 15021909
- GALK2: ENCODE-proximal
- GALNS (galactosamine (N-acetyl)-6-sulfatase): ENCODE-proximal
- GAPDH: ENCODE-distal
- GET4: ENCODE-proximal
- GFI1: ENCODE-distal
- GGA1: ENCODE-proximal
- GGTLC2: ENCODE-distal
- GLDC: ENCODE-distal
- GLTPD2: ENCODE-distal
- GLYR1: ENCODE-proximal
- GNB1L: ENCODE-proximal
- GNG11: ENCODE-distal
- GNPDA2: ENCODE-distal
- GNS: ENCODE-proximal
- GOLGA5: ENCODE-proximal
- GP1BB: ENCODE-proximal
- GPN3: ENCODE-proximal
- GPR132: ENCODE-distal
- GPR153: ENCODE-distal
- GPR162: ENCODE-distal
- GPR180: ENCODE-proximal
- GPR37: ENCODE-distal
- GPR87: ENCODE-distal
- GPRC5C: ENCODE-distal
- GPX2: ENCODE-distal
- GRAMD1A: ENCODE-distal
- GRAMD2B: ENCODE-distal
- GRK4 (G protein-coupled receptor kinase 4): ENCODE-proximal
- GTF2A1: ENCODE-proximal
- GTF2H1: ENCODE-proximal
- HAMP: ENCODE-distal
- HAVCR2: ENCODE-distal
- HBP1: ENCODE-proximal
- HCLS1: ENCODE-distal
- HDGFL2: ENCODE-proximal
- HECW2: ENCODE-distal
- HELQ: ENCODE-proximal
- HEMK2: ENCODE-proximal
- HEPACAM: ENCODE-distal
- HES4: ENCODE-proximal
- HIGD2A: ENCODE-proximal
- HINFP: ENCODE-proximal
- HIRA: ENCODE-proximal
- HLCS: ENCODE-proximal
- HLF: ENCODE-distal
- HLTF (helicase like transcription factor): ENCODE-proximal
- HMOX2: ENCODE-proximal
- HMSD: ENCODE-distal
- HNF1A: ENCODE-distal
- HNRNPA1: ENCODE-proximal
- HNRNPDL: ENCODE-proximal
- HNRNPF: ENCODE-proximal
- HNRNPR: ENCODE-distal
- HOXA3: ENCODE-distal
- HOXA4: ENCODE-distal
- HOXA7: ENCODE-proximal
- HOXA9: ENCODE-proximal
- HOXC5: ENCODE-distal
- HOXC6: ENCODE-distal
- HP: ENCODE-distal
- HPD: ENCODE-proximal
- HPN: ENCODE-distal
- HPS5: ENCODE-proximal
- HRC: ENCODE-distal
- HSD11B1L: ENCODE-proximal
- HSD17B2: ENCODE-distal
- HSF2BP: ENCODE-proximal
- HSP90AB1: ENCODE-proximal
- HSPA9: ENCODE-proximal
- HSPB3: ENCODE-distal
- HSPB6: ENCODE-distal
- HSPBAP1: ENCODE-proximal
- HYAL1: ENCODE-distal
- HYCC1: ENCODE-distal
- HYOU1: ENCODE-distal
- IARS1: ENCODE-proximal
- IFT38 (intraflagellar transport 38): ENCODE-proximal
- IGFBP1: ENCODE-distal
- IGSF1: ENCODE-distal
- IKZF3: ENCODE-distal
- IL12RB1: ENCODE-distal
- IL13RA2: ENCODE-distal
- IL1RN: ENCODE-distal
- IL2RG: ENCODE-distal
- IL4I1 (interleukin 4 induced 1): ENCODE-distal, ENCODE-proximal
- IL7R: ENCODE-distal
- ILF3: ENCODE-proximal
- IMMP2L: ENCODE-proximal
- INPPL1: ENCODE-distal
- INSIG2: ENCODE-distal
- IP6K1: ENCODE-proximal
- IPO13: ENCODE-proximal
- IPO4 (importin 4): ENCODE-proximal
- IRF4: ENCODE-distal
- IRF8: ENCODE-distal
- IRX4: ENCODE-distal
- ISM2: ENCODE-distal
- ITFG2: ENCODE-proximal
- ITGA5: ENCODE-distal
- ITGAL: ENCODE-distal
- ITGB1BP1: ENCODE-distal
- ITIH2: ENCODE-distal
- ITPR1: DoRothEA, ENCODE-distal, ReMap
- IVL (involucrin): ENCODE-distal
- JUP (junction plakoglobin): ENCODE-distal
- KAT5 (lysine acetyltransferase 5): ENCODE-proximal
- KCNH4: ENCODE-proximal
- KDM3A: ENCODE-proximal
- KDM7A: ENCODE-distal
- KHDRBS1: ENCODE-proximal
- KIAA0930: ENCODE-distal
- KIF2A: ENCODE-proximal
- KLF1: ENCODE-distal
- KLF11: ENCODE-proximal
- KLF9: DoRothEA, ENCODE-proximal, ReMap
- KLHL12: ENCODE-proximal
- KLHL22: ENCODE-proximal
- KLK8: ENCODE-distal
- KRT17: ENCODE-distal
- KRTDAP: ENCODE-distal
- LACTB2 (lactamase beta 2): ENCODE-proximal
- LAMA4: ENCODE-distal
- LAMP1: ENCODE-proximal
- LAMTOR1: ENCODE-proximal
- LAT: ENCODE-distal
- LBH: ENCODE-distal
- LCN15: ENCODE-distal
- LEMD3: ENCODE-proximal
- LGALS7B: ENCODE-distal
- LGR5: ENCODE-distal
- LIPC: ENCODE-distal
- LONP1: ENCODE-proximal
- LOXL1: ENCODE-distal
- LRG1: ENCODE-distal
- LRPPRC: ENCODE-distal
- LRRC32: ENCODE-distal
- LRRC61: ENCODE-distal
- LSR: ENCODE-distal
- LTAP1: ENCODE-proximal
- LY86: ENCODE-distal
- LYL1: ENCODE-distal
- LYPD6B: ENCODE-distal
- LYZ: ENCODE-distal
- LZTFL1: ENCODE-proximal
- LZTR1: ENCODE-proximal
- MAB21L1: ENCODE-distal
- MAGEA9B (MAGE family member A9B): ENCODE-distal
- MAGEC2: ENCODE-distal
- MAMSTR: ENCODE-distal
- MAN1B1: ENCODE-proximal
- MAN1C1: DoRothEA, ENCODE-distal, ReMap
- MAPK1: CollecTRI, ENCODE-proximal, ExTRI; PMID 21933022
- MARCHF8: ENCODE-proximal
- MAX: CollecTRI, ENCODE-proximal, ExTRI; PMID 18314492, 23671190, 8385351, 8521822, 8649388
- MBNL3: ENCODE-distal
- MCCC1: ENCODE-proximal
- MCOLN1: ENCODE-proximal
- MDM2: KEGG-MEDICUS
- MDN1 (midasin AAA ATPase 1): ENCODE-proximal
- MEIOB: ENCODE-distal
- MEST: ENCODE-proximal
- METAP1D: ENCODE-proximal
- METTL1: ENCODE-proximal
- METTL8: ENCODE-distal
- MFAP1: ENCODE-proximal
- MFAP3L: ENCODE-distal
- MGA (MAX dimerization protein MGA): ENCODE-proximal
- MGST2: ENCODE-distal
- MICOS13: ENCODE-proximal
- MIMS1: ENCODE-proximal
- MLF1: ENCODE-proximal
- MMD: ENCODE-distal
- MOGAT2: ENCODE-distal
- MOGAT3: ENCODE-distal
- MPHOSPH6: ENCODE-distal
- MRGPRF: ENCODE-distal
- MRPL40 (mitochondrial ribosomal protein L40): ENCODE-proximal
- MRPL45: ENCODE-proximal
- MRPS18C: ENCODE-proximal
- MRTO4: ENCODE-proximal
- MSC: ENCODE-distal
- MSH5: ENCODE-proximal
- MST1 (macrophage stimulating 1): ENCODE-distal
- MTHFD2: ENCODE-proximal
- MTHFR: ENCODE-proximal
- MTRNR2L4: ENCODE-distal
- MTTP: ENCODE-distal
- MYBPH: ENCODE-distal
- MYC: CollecTRI, DoRothEA, ExTRI, NTNU.Curated, TRRUST; PMID 7700652, 9797456
- MYEOV: ENCODE-distal
- MYH14: ENCODE-distal
- MYL11: ENCODE-distal
- MYL2: ENCODE-distal
- MYO16: ENCODE-distal
- MYO3B: ENCODE-distal
- MYO7A: ENCODE-distal
- MYOG: ENCODE-distal
- NADK2: ENCODE-proximal
- NAPA: ENCODE-proximal
- NAPSA: ENCODE-distal
- NAT10: ENCODE-proximal
- NBPF1: ENCODE-proximal
- NCAM1: ENCODE-distal
- NDC1: ENCODE-distal
- NDRG2: ENCODE-distal
- NEK3: ENCODE-distal, ENCODE-proximal
- NEK6: DoRothEA, ENCODE-distal, ReMap
- NEMP1: ENCODE-proximal
- NFX1: ENCODE-proximal
- NHLRC3: ENCODE-proximal
- NIBAN3 (niban apoptosis regulator 3): ENCODE-distal
- NKD1: ENCODE-distal
- NLE1 (notchless homolog 1): ENCODE-proximal
- NME1: ENCODE-distal, ENCODE-proximal
- NMRAL1 (NmrA like redox sensor 1): ENCODE-proximal
- NMU: ENCODE-distal
- NNMT: ENCODE-distal
- NOC3L: ENCODE-proximal
- NOL7: ENCODE-proximal
- NOL8: ENCODE-proximal
- NOM1: ENCODE-proximal
- NOP10: ENCODE-proximal
- NOP14: ENCODE-proximal
- NOP16: ENCODE-proximal
- NOP53: ENCODE-distal
- NOTUM: ENCODE-distal
- NPIPA1: ENCODE-distal
- NR0B2 (nuclear receptor subfamily 0 group B member 2): ENCODE-distal
- NR1D1: ENCODE-proximal
- NR1D2: ENCODE-proximal
- NR5A1: ENCODE-distal
- NRBF2: ENCODE-proximal
- NSUN5: ENCODE-proximal
- NTF3: ENCODE-distal
- NUCB2: ENCODE-distal
- NUCLEOLIN: ENCODE-proximal
- NUDT1: ENCODE-distal
- NUP205: ENCODE-proximal
- NUP214: ENCODE-proximal
- NUP62: ENCODE-proximal
- ODC1 (ornithine decarboxylase 1): CollecTRI, DoRothEA, DoRothEA-A, ENCODE-proximal, ExTRI, GEREDB, HTRI, HTRIdb, NTNU.Curated, TRRUST; PMID 12565711, 18806825, 19578763, 7478599, 7822433, 8262968, 8356088, 8637719 and 2 more
- OPA1: ENCODE-distal
- OPTN: ENCODE-distal
- ORMDL3 (ORMDL sphingolipid biosynthesis regulator 3): ENCODE-distal
- OSGEP: ENCODE-proximal
- P2RY8: ENCODE-distal
- PAAT: ENCODE-proximal
- PACRGL: ENCODE-proximal
- PADI2: ENCODE-distal
- PAICS: ENCODE-proximal
- PAK1IP1: ENCODE-proximal
- PALS2: ENCODE-distal
- PARVG: ENCODE-distal
- PAXBP1: ENCODE-proximal
- PCDHB5: ENCODE-distal
- PCYT1B: ENCODE-distal
- PDCD6IP: ENCODE-proximal
- PDE12: ENCODE-proximal
- PDE4D: DoRothEA, ENCODE-distal, ReMap
- PDGFRA: ENCODE-distal
- PDGFRB: ENCODE-distal
- PDIA4: ENCODE-proximal
- PECR: ENCODE-distal
- PES1: ENCODE-proximal
- PGK1: ENCODE-distal
- PHF19: ENCODE-proximal
- PHF20 (PHD finger protein 20): ENCODE-proximal
- PI4KA: ENCODE-proximal
- PIGZ: ENCODE-distal
- PIK3R3 (phosphoinositide-3-kinase regulatory subunit 3): ENCODE-proximal
- PIK3R5 (phosphoinositide-3-kinase regulatory subunit 5): ENCODE-distal
- PIP4P1: ENCODE-proximal
- PIP5K1A: ENCODE-proximal
- PLCG2: DoRothEA, ENCODE-distal, ReMap
- PLD3 (phospholipase D family member 3): ENCODE-proximal
- PLD6 (phospholipase D family member 6): ENCODE-proximal
- PLEKHA6: ENCODE-distal
- PNISR: ENCODE-proximal
- PNO1: ENCODE-proximal
- PNPO: ENCODE-proximal
- POLE4: ENCODE-proximal
- POLR2E: ENCODE-proximal
- POLR2J3: ENCODE-distal
- POLR3F (RNA polymerase III subunit F): ENCODE-proximal
- POSTN (periostin): ENCODE-distal
- POU2F2: DoRothEA, ENCODE-distal, ReMap
- PPA1: ENCODE-proximal
- PPAT: ENCODE-proximal
- PPFIA4: ENCODE-distal
- PPIA: ENCODE-proximal
- PPID: ENCODE-proximal
- PPIL2: ENCODE-proximal
- PPP2R3C: ENCODE-proximal
- PPP2R5C (protein phosphatase 2 regulatory subunit B'gamma): DoRothEA, ENCODE-distal, ReMap
- PRAME: ENCODE-proximal
- PREPL: ENCODE-proximal
- PRMT1: ENCODE-distal
- PRODH2: ENCODE-distal
- PRORP: ENCODE-proximal
- PROSER1: ENCODE-proximal
- PRR15L: ENCODE-distal
- PSG5: ENCODE-distal
- PSMD9: ENCODE-proximal
- PSME3: ENCODE-proximal
- PTBP1 (polypyrimidine tract binding protein 1): ENCODE-proximal
- PTGIR: ENCODE-distal
- PTGS1: ENCODE-distal
- PTK2: DoRothEA, KEGG-MEDICUS, ReMap
- PTP4A2 (protein tyrosine phosphatase 4A2): ENCODE-proximal
- PTPA: DoRothEA, ORegAnno; PMID 22951020
- PTPN7: ENCODE-distal
- PUS7: ENCODE-proximal
- QKI: ENCODE-distal
- QSOX1: ENCODE-distal
- QTRT1: ENCODE-proximal
- QTRT2: ENCODE-proximal
- RAB17: ENCODE-distal
- RAB34: ENCODE-distal
- RAB36: ENCODE-proximal
- RAB3IL1: ENCODE-distal
- RAB42 (RAB42, member RAS oncogene family): ENCODE-distal
- RABL6: ENCODE-distal
- RAD23A: ENCODE-proximal
- RAD9A: ENCODE-proximal
- RAD9B: ENCODE-proximal
- RAET1E (retinoic acid early transcript 1E): ENCODE-distal
- RAI14: ENCODE-distal
- RAMAC: ENCODE-proximal
- RAMP2: ENCODE-distal
- RANBP1: ENCODE-proximal
- RAPGEF1: DoRothEA, ENCODE-distal, ReMap
- RASAL3: ENCODE-distal
- RASGRP1: ENCODE-distal
- RBBP4: ENCODE-proximal
- RBBP5: ENCODE-proximal
- RBM15: ENCODE-proximal
- RBP4: ENCODE-distal
- RBPJ: ENCODE-distal
- RCCD1: ENCODE-proximal
- REPIN1: ENCODE-proximal
- RFC1: ENCODE-proximal
- RFTN1 (raftlin, lipid raft linker 1): ENCODE-distal
- RGS1: ENCODE-distal
- RGS13: ENCODE-distal
- RGS16: ENCODE-proximal
- RHBDL1: ENCODE-distal
- RHBG: ENCODE-distal
- RIBC2: ENCODE-proximal
- RIOK2: ENCODE-proximal
- RIPOR3: ENCODE-distal
- RMND1: ENCODE-proximal
- RMP64: ENCODE-proximal
- RNASE1 (ribonuclease A family member 1, pancreatic): ENCODE-distal
- RNASE4 (ribonuclease A family member 4): ENCODE-distal
- RNASEH2A: ENCODE-distal
- RNASET2: ENCODE-distal
- RNF130: ENCODE-proximal
- RNF166: ENCODE-proximal
- RNF32: ENCODE-proximal
- RNF32-DT: ENCODE-proximal
- RNFT2: ENCODE-proximal
- RNMT: ENCODE-proximal
- RPA2: ENCODE-proximal
- RPL10A: ENCODE-proximal
- RPL12: ENCODE-distal
- RPL13A: ENCODE-distal
- RPL14: ENCODE-proximal
- RPL21 (ribosomal protein L21): ENCODE-proximal
- RPL23A: ENCODE-proximal
- RPL32: ENCODE-distal
- RPL35A: ENCODE-proximal
- RPS12: ENCODE-proximal
- RPS8: ENCODE-proximal
- RPSA: ENCODE-proximal
- RPUSD4: ENCODE-proximal
- RRAGD: ENCODE-distal
- RRAS2: ENCODE-distal
- RRP1 (ribosomal RNA processing 1): ENCODE-proximal
- RRP1B: ENCODE-proximal
- RTL10: ENCODE-distal, ENCODE-proximal
- S100PBP: ENCODE-proximal
- SAE1: ENCODE-proximal
- SAMSN1: ENCODE-distal
- SBSN (suprabasin): ENCODE-distal
- SCAF11: ENCODE-proximal
- SCAMP3: ENCODE-proximal
- SCAND3: ENCODE-distal
- SCFD2 (sec1 family domain containing 2): ENCODE-proximal
- SCIMP: ENCODE-distal
- SCN5A: ENCODE-distal
- SDE2 (spliceosome associated SDE2): ENCODE-distal
- SDF2L1 (stromal cell derived factor 2 like 1): ENCODE-proximal
- SDR42E1: ENCODE-distal
- SEC61B (SEC61 translocon subunit beta): ENCODE-proximal
- SELENOP: ENCODE-distal
- SELL: ENCODE-distal
- SEPHS2: ENCODE-distal
- SERF2: CollecTRI, DoRothEA, DoRothEA-A, ENCODE-proximal, HOCOMOCO, ORegAnno; PMID 22951020
- SERPINB10: ENCODE-distal
- SERPINC1: ENCODE-distal
- SERPINE2: ENCODE-distal
- SERPINF1: ENCODE-distal
- SERPINF2: ENCODE-distal
- SETD6: ENCODE-proximal
- SFRP1: ENCODE-distal
- SGCD: ENCODE-distal
- SGK1: ENCODE-distal
- SGO1: ENCODE-proximal
- SGPL1 (sphingosine-1-phosphate lyase 1): ENCODE-distal
- SGPP2: ENCODE-distal
- SGTA: ENCODE-proximal
- SHC1: ENCODE-proximal
- SHD: ENCODE-distal
- SHISA9: ENCODE-distal
- SIRAL1: ENCODE-proximal
- SIRPB1: ENCODE-distal
- SIRT1: ENCODE-proximal
- SKAP1: ENCODE-distal
- SKIC3: ENCODE-proximal
- SLC13A3: ENCODE-distal, ENCODE-proximal
- SLC13A5: ENCODE-distal
- SLC16A1: ENCODE-proximal
- SLC17A9: ENCODE-distal
- SLC25A1: CollecTRI, ENCODE-proximal, ExTRI; PMID 21722518
- SLC2A5 (solute carrier family 2 member 5): ENCODE-distal
- SLC35A4: ENCODE-proximal
- SLC35A5: ENCODE-proximal
- SLC39A5 (solute carrier family 39 member 5): ENCODE-distal
- SLC3A2: ENCODE-proximal
- SLC40A1 (solute carrier family 40 member 1): ENCODE-distal
- SLC60A2: ENCODE-proximal
- SLC7A5P1: ENCODE-proximal
- SLC7A5P2: ENCODE-proximal
- SLCO4A1: ENCODE-distal
- SMC1B: ENCODE-proximal
- SMIM12: ENCODE-proximal
- SNAP29: ENCODE-proximal
- SNHG12: ENCODE-proximal
- SNRPA: ENCODE-proximal
- SNX20 (sorting nexin 20): ENCODE-distal
- SNX5: ENCODE-proximal
- SOAT2: ENCODE-distal
- SOCS5 (suppressor of cytokine signaling 5): ENCODE-proximal
- SORL1: ENCODE-distal
- SP5 (Sp5 transcription factor): ENCODE-distal
- SPDL1 (spindle apparatus coiled-coil protein 1): ENCODE-distal
- SPI1: ENCODE-distal
- SPN: ENCODE-distal
- SPNS1: ENCODE-proximal
- SPON2: ENCODE-distal
- SPOP: ENCODE-proximal
- SPRING1: ENCODE-proximal
- SPRYD4: ENCODE-proximal
- SRP19: ENCODE-proximal
- SRSF10: ENCODE-proximal
- SRSF7: ENCODE-proximal
- ST8SIA2: ENCODE-distal
- STAM: ENCODE-proximal
- STAR: ENCODE-distal
- STAT1 (signal transducer and activator of transcription 1): ENCODE-proximal
- STAT5A: CollecTRI, ENCODE-distal, ExTRI; PMID 10406460
- STK25: ENCODE-proximal
- STMN1: ENCODE-proximal
- SUB1: ENCODE-distal
- SULT1A1: ENCODE-distal
- SULT1A2: ENCODE-distal
- SULT1A3: ENCODE-distal
- SULT1A4: ENCODE-distal
- SULT2A1 (sulfotransferase family 2A member 1): ENCODE-distal
- SUMF1: ENCODE-proximal
- SUPV3L1: ENCODE-proximal
- TAF12: ENCODE-proximal
- TAF4B (TATA-box binding protein associated factor 4b): ENCODE-proximal
- TAGLN: ENCODE-distal
- TAOK2: ENCODE-proximal
- TASOR2: ENCODE-proximal
- TASP1: ENCODE-proximal
- TBC1D15: ENCODE-proximal
- TBC1D16 (TBC1 domain family member 16): ENCODE-distal
- TBC1D17: ENCODE-proximal
- TBCB: ENCODE-proximal
- TBX2: ENCODE-distal
- TBX4: ENCODE-distal
- TCERG1: ENCODE-proximal
- TCF12: ENCODE-distal
- TDG: ENCODE-proximal
- TERT: CollecTRI, DoRothEA, ExTRI, NTNU.Curated, TRRUST; PMID 10606235, 11274400, 12821782, 12941894, 12970752, 15665468, 19003324, 19787269 and 3 more
- TESC: ENCODE-distal
- TESPA1: ENCODE-distal
- TFEB: ENCODE-distal
- THADA: ENCODE-proximal
- THAP5 (THAP domain containing 5): ENCODE-proximal
- THAP7: ENCODE-proximal
- THAP8: ENCODE-proximal
- THBS1: CollecTRI, ENCODE-distal, ExTRI; PMID 10871348, 20876797
- THNSL1: ENCODE-proximal
- TIMM13 (translocase of inner mitochondrial membrane 13): ENCODE-proximal
- TINAGL1: ENCODE-distal
- TKFC: ENCODE-distal
- TLCD1 (TLC domain containing 1): ENCODE-proximal
- TLK1: ENCODE-distal
- TM4SF5: ENCODE-distal
- TM9SF4 (transmembrane 9 superfamily member 4): ENCODE-proximal
- TMC8: ENCODE-distal
- TMED1: ENCODE-proximal
- TMEM116: ENCODE-proximal
- TMEM233: ENCODE-distal
- TMEM255B: ENCODE-distal
- TMEM37: ENCODE-distal
- TMEM40: ENCODE-distal
- TMEM42: ENCODE-proximal
- TMT1B: ENCODE-distal
- TNFRSF1A: ENCODE-distal
- TNFRSF9: ENCODE-distal
- TNNI3: ENCODE-distal
- TNPO2: ENCODE-proximal
- TNS3 (tensin 3): DoRothEA, ENCODE-distal, ReMap
- TOR1A (torsin family 1 member A): ENCODE-proximal
- TP53: CollecTRI, ExTRI, KEGG-MEDICUS; PMID 10348347, 7969121
- TPM1: ENCODE-distal
- TRA2A: ENCODE-distal
- TRAPPC2L: ENCODE-proximal
- TRIM50: ENCODE-distal
- TRIM55: ENCODE-distal
- TRIM59: ENCODE-proximal
- TRIM61: ENCODE-distal
- TRIM73: ENCODE-distal
- TRMO: ENCODE-proximal
- TRMT2A: ENCODE-proximal
- TRUB2 (TruB pseudouridine synthase family member 2): ENCODE-proximal
- TSN: ENCODE-proximal
- TSNAX: ENCODE-proximal
- TTC39B: ENCODE-distal
- TTR: ENCODE-distal
- TUBB1: ENCODE-distal
- TUBGCP2: ENCODE-distal
- TXNRD1: DoRothEA, ENCODE-distal, ReMap
- TXNRD2: ENCODE-distal
- TYROBP: ENCODE-distal
- UBA52 (ubiquitin A-52 residue ribosomal protein fusion product 1): ENCODE-proximal
- UBAC1: ENCODE-distal
- UBAP2: ENCODE-proximal
- UBAP2L (ubiquitin associated protein 2 like): ENCODE-proximal
- UBASH3A: ENCODE-distal
- UBE2B: ENCODE-proximal
- UBE2G2: ENCODE-proximal
- UBE2Q1: ENCODE-proximal
- UBE2S: ENCODE-proximal
- UBXN11: ENCODE-distal
- URB2: ENCODE-proximal
- USP14: ENCODE-proximal
- USP20: ENCODE-distal
- USP36: ENCODE-proximal
- UTP11: ENCODE-proximal
- UTP25: ENCODE-proximal
- UVSSA: ENCODE-proximal
- VARS1 (valyl-tRNA synthetase 1): ENCODE-proximal
- VIM: ENCODE-distal
- VPS29: ENCODE-proximal
- VSNL1: ENCODE-proximal
- WASHC2C: ENCODE-proximal
- WDR36: ENCODE-proximal
- WDR4: ENCODE-proximal
- WDR62: ENCODE-proximal
- WDR74: ENCODE-proximal
- WDR81: ENCODE-proximal
- WDR89 (WD repeat domain 89): ENCODE-proximal
- WDR90: ENCODE-proximal
- WFDC1: ENCODE-distal
- WNT7A (Wnt family member 7A): ENCODE-distal
- XIRP1: ENCODE-distal
- XKR9: ENCODE-proximal
- YBX1: CollecTRI, ENCODE-proximal, ExTRI, NTNU.Curated; PMID 12080043
- YDJC: ENCODE-proximal
- YPEL1: ENCODE-proximal
- ZBTB40: ENCODE-proximal
- ZC3H10: ENCODE-proximal
- ZCCHC7 (zinc finger CCHC-type containing 7): ENCODE-distal, ENCODE-proximal
- ZCWPW1: ENCODE-proximal
- ZEB1: ENCODE-distal
- ZFR: ENCODE-proximal
- ZFYVE27: ENCODE-proximal
- ZIK1: ENCODE-proximal
- ZIM2: ENCODE-distal
- ZKSCAN2: ENCODE-distal
- ZMYND8: DoRothEA, ENCODE-distal, ReMap
- ZNF239: ENCODE-proximal
- ZNF280A: ENCODE-proximal
- ZNF280D: ENCODE-distal, ENCODE-proximal
- ZNF292: ENCODE-proximal
- ZNF3: ENCODE-proximal
- ZNF628: ENCODE-proximal
- ZNF692: ENCODE-proximal
- ZNF74: ENCODE-proximal
- ZNF785: ENCODE-proximal
- ZNF84: ENCODE-proximal
